Zbtb7c: innate immunity interactions
Curated in InnateDB. Organism: Mus musculus.

- Complex of 3 interactors (physical association). anti bait coimmunoprecipitation, fibroblast, embryonic fibroblast cell line, PMID 22253232
- Zbtb7c interacts with Trp53 (physical association; Trp53 dna). anti bait coimmunoprecipitation, fibroblast, embryonic fibroblast cell line, PMID 22253232; affinity chromatography technology, PMID 22253232